24(25)-dihydrocycloartenol (cpd24472) in ModelSEED biochemistry

formula C30H52O, charge 0, mass 428.0; SMILES CC(C)CCC[C@@H](C)[C@H]1CC[C@@]2(C)[C@@H]3CC[C@H]4C(C)(C)[C@@H](O)CC[C@@]45C[C@@]35CC[C@]12C; InChIKey YABASAWVVRQMEU-YBXTVTTCSA-N

Synonyms: (3beta,9beta)-9,19-cyclolanost-3-ol; cycloartanol

MetaCyc CPD-4181

Formed in:
- Cycloartenol + 2 NADH-P-OR-NOP <=> 24(25)-dihydrocycloartenol + 2 NAD-P-OR-NOP (rxn23914)
- 2 NADPH + Cycloartenol <=> 2 NADP + 24(25)-dihydrocycloartenol (rxn37238)
- 2 NADH + Cycloartenol <=> 2 NAD + 24(25)-dihydrocycloartenol (rxn37239)
Consumed in:
- 24(25)-dihydrocycloartenol <=> 4alpha,14alpha-dimethyl-cholesta-8-enol (rxn23917, EC 5.3.3.-)
- NADP + 24(25)-dihydrocycloartenol => NADPH + H+ + Cycloartenol (rxn45437)
- 3 O2 + 5 H+ + 24(25)-dihydrocycloartenol + 6 FERROCYTOCHROME-B5 <=> 4 H2O + 6 FERRICYTOCHROME-B5 + (3beta,9beta)-4alpha-demethyl-4alpha-carboxy-9,19-cyclolanost-3-ol (rxn58494)
- O2 + 2 H+ + 24(25)-dihydrocycloartenol + 2 FERROCYTOCHROME-B5 <=> H2O + 2 FERRICYTOCHROME-B5 + (3beta,9beta)-4alpha-demethyl-4alpha-methylhydroxy-9,19-cyclolanost-3-ol (rxn59834)